a cytidine in mRNA (cpd42840) in ModelSEED biochemistry

Formed in:
- O2 + 2-Oxoglutarate + an N(3)-methylcytidine in mRNA <=> CO2 + Succinate + Formaldehyde + a cytidine in mRNA (rxn54960)
Consumed in:
- H2O + ATP + Acetyl-CoA + a cytidine in mRNA <=> ADP + Phosphate + CoA + H+ + an N(4)-acetylcytidine in mRNA (rxn54478)
- S-Adenosyl-L-methionine + a cytidine in mRNA <=> S-Adenosyl-homocysteine + H+ + an N(3)-methylcytidine in mRNA (rxn54959)
- S-Adenosyl-L-methionine + a cytidine in mRNA <=> S-Adenosyl-homocysteine + H+ + a 5-methylcytidine in mRNA (rxn55060)